EC 2.3.1.9: acetyl-CoA C-acetyltransferase

Other names: acetoacetyl-CoA thiolase
Class: Transferases (EC 2.-.-.-) > Acyltransferases (EC 2.3.-.-) > Transferring groups other than amino-acyl groups (EC 2.3.1.-)
Reaction catalysed:
- 2 acetyl-CoA = acetoacetyl-CoA + CoA
Rhea reactions: 2 acetyl-CoA = acetoacetyl-CoA + CoA (RHEA:21036)
Comments:
- The enzyme, found in both eukaryotes and prokaryotes, catalyzes the Claisen condensation of an acetyl-CoA and an acyl-CoA (often another acetyl-CoA), leading to the formation of an acyl-CoA that is longer by two carbon atoms.
- The reaction starts with the acylation of a nucleophilic cysteine at the active site, usually by acetyl-CoA but potentially by a different acyl-CoA, with concomitant release of CoA.
- In the second step the acyl group is transferred to an acetyl-CoA molecule. cf. EC 2.3.1.16.
Cofactors recorded on its proteins: K(+) (6)
Pathways recorded on its proteins:
- Metabolic intermediate biosynthesis; (R)-mevalonate biosynthesis; (R)-mevalonate from acetyl-CoA (26)
- Lipid metabolism; fatty acid beta-oxidation (14)
- Biopolymer metabolism; poly-(R)-3-hydroxybutanoate biosynthesis (6)
- Lipid metabolism; peroxisomal fatty acid beta-oxidation (5)
- Lipid metabolism; fatty acid metabolism (3)
- Lipid metabolism; butanoate metabolism (1)

Swiss-Prot proteins (78 in 58 organisms):
- Allochromatium vinosum (strain ATCC 17899 / DSM 180 / NBRC 103801 / NCIMB 10441 / D) (Chromatium vinosum): phaA (P45369)
- Arabidopsis thaliana (Mouse-ear cress): ACCT1 (Q9FIK7), ACCT2 (Q8S4Y1)
- Aspergillus fumigatus (strain ATCC MYA-4609 / CBS 101355 / FGSC A1100 / Af293) (Neosartorya fumigata): erg10A (Q4WLA8), erg10B (Q4WCL5)
- Aspergillus fumigatus (strain CBS 144.89 / FGSC A1163 / CEA10) (Neosartorya fumigata): erg10A (B0XMC1), erg10B (B0YA65)
- Bacillus subtilis (strain 168): mmgA (P45855)
- Bos taurus (Bovine): ACAT1 (Q29RZ0), ACAA2 (Q3T0R7)
- Candida albicans (strain SC5314 / ATCC MYA-2876) (Yeast): ERG10 (A0A1D8PH52)
- Candida tropicalis (Yeast): PACTA (Q12598), PACTB (Q04677)
- Chromobacterium violaceum (strain ATCC 12472 / DSM 30191 / JCM 1249 / CCUG 213 / NBRC 12614 / NCIMB 9131 / NCTC 9757 / MK): phaA (Q9ZHI1)
- Clostridioides difficile (Peptoclostridium difficile): thi (P45362)
- Clostridioides difficile (strain 630) (Peptoclostridium difficile): thlA (Q18AR0)
- Clostridium acetobutylicum (strain ATCC 824 / DSM 792 / JCM 1419 / IAM 19013 / LMG 5710 / NBRC 13948 / NRRL B-527 / VKM B-1787 / 2291 / W): thlA (P45359)
- Clostridium pasteurianum: thl (P81347)
- Cupriavidus necator (strain ATCC 17699 / DSM 428 / KCTC 22496 / NCIMB 10442 / H16 / Stanier 337) (Ralstonia eutropha): bktB (Q0KBP1), phaA (P14611)
- Danio rerio (Zebrafish) (Brachydanio rerio): acat1 (Q6AZA0)
- Dictyostelium discoideum (Social amoeba): DDB_G0271544 (Q86AD9)
- Drechslerella dactyloides (Nematode-trapping fungus) (Arthrobotrys dactyloides): Dda_8119 (A0AAD6NF83)
- Escherichia coli (strain K12): atoB (P76461), yqeF (Q46939)
- Gibberella zeae (strain ATCC MYA-4620 / CBS 123657 / FGSC 9075 / NRRL 31084 / PH-1) (Wheat head blight fungus) (Fusarium graminearum): FG05087 (I1RMA2), ERG10 (I1RY81)
- Haemophilus influenzae (strain ATCC 51907 / DSM 11121 / KW20 / Rd): atoB (P44873)
- Homo sapiens (Human): ACAT2 (Q9BWD1), ACAA1 (P09110), ACAT1 (P24752), ACAA2 (P42765)
- Macaca fascicularis (Crab-eating macaque) (Cynomolgus monkey): ACAT1 (Q8HXY6)
- Methanocaldococcus jannaschii (strain ATCC 43067 / DSM 2661 / JAL-1 / JCM 10045 / NBRC 100440) (Methanococcus jannaschii): MJ1549 (Q58944)
- Methanothermobacter thermautotrophicus (strain ATCC 29096 / DSM 1053 / JCM 10044 / NBRC 100330 / Delta H) (Methanobacterium thermoautotrophicum): MTH_793 (O26884)
- Methanothermococcus thermolithotrophicus (Methanococcus thermolithotrophicus): A0A384E138
- Mus musculus (Mouse): Acat2 (Q8CAY6), Acaa1a (Q921H8), Acaa1b (Q8VCH0), Acat1 (Q8QZT1), Acaa2 (Q8BWT1)
- Mycobacterium bovis (strain ATCC BAA-935 / AF2122/97): fadA4 (P66927)
- Mycobacterium leprae (strain TN): fadA4 (P46707)
- Mycobacterium tuberculosis (strain ATCC 25618 / H37Rv): fadA4 (P9WG69)
- Mycobacterium tuberculosis (strain CDC 1551 / Oshkosh): fadA4 (P9WG68)
- Mycolicibacterium smegmatis (strain ATCC 700084 / mc(2)155) (Mycobacterium smegmatis): MSMEG_4920 (A0R1Y7)
- Paracoccus denitrificans: phaA (P54810)
- Pongo abelii (Sumatran orangutan) (Pongo pygmaeus abelii): ACAA2 (Q5RES5)
- Pseudomonas aeruginosa (strain ATCC 15692 / DSM 22644 / CIP 104116 / JCM 14847 / LMG 12228 / 1C / PRS 101 / PAO1): atoB (Q9I2A8)
- Rattus norvegicus (Rat): Acat2 (Q5XI22), Acaa1a (P21775), Acaa1b (P07871), Acat1 (P17764), Acaa2 (P13437)
- Rhizobium meliloti (strain 1021) (Ensifer meliloti) (Sinorhizobium meliloti): phaA (P50174)
- Saccharomyces cerevisiae (strain ATCC 204508 / S288c) (Baker's yeast): ERG10 (P41338)
- Saccharomyces pastorianus (strain ATCC 76670 / Carlsberg bottom yeast no.2 / CBS 1503 / CLIB 180 / NBRC 10610 / NRRL Y-1525) (Saaz-type lager yeast) (Saccharomyces monacensis): ERG10 (P10551)
- Schizosaccharomyces pombe (strain 972 / ATCC 24843) (Fission yeast): erg10 (Q9UQW6)
- Shinella zoogloeoides (Crabtreella saccharophila): phaA (P07097)
- Staphylococcus aureus (strain COL): SACOL0426 (Q5HIU0)
- Staphylococcus aureus (strain MRSA252): SAR0351 (Q6GJW4)
- Staphylococcus aureus (strain MSSA476): SAS0330 (Q6GCB8)
- Staphylococcus aureus (strain MW2): MW0330 (Q8NY95)
- Staphylococcus aureus (strain Mu50 / ATCC 700699): SAV0354 (Q99WM3)
- Staphylococcus aureus (strain N315): SA0342 (Q7A7L2)
- Staphylococcus aureus (strain NCTC 8325 / PS 47): SAOUHSC_00336 (Q2G124)
- Staphylococcus aureus (strain USA300): SAUSA300_0355 (Q2FJQ9)
- Staphylococcus aureus (strain bovine RF122 / ET3-1): SAB0304 (Q2YVF5)
- Staphylococcus epidermidis (strain ATCC 12228 / FDA PCI 1200): SE_2384 (Q8CQN7)
- Staphylococcus epidermidis (strain ATCC 35984 / DSM 28319 / BCRC 17069 / CCUG 31568 / BM 3577 / RP62A): SERP0032 (Q5HS07)
- Sus scrofa (Pig): P14610
- Synechocystis sp. (strain ATCC 27184 / PCC 6803 / Kazusa): phaA (P73825)
- Syntrophomonas wolfei subsp. wolfei (strain DSM 2245B / Goettingen): Swol_1934 (Q0AVM3)
- Thiocystis violacea: phaA (P45363)
- Xenopus laevis (African clawed frog): acat1-a (Q6NU46), acat1-b (Q6GN02)
- Xenopus tropicalis (Western clawed frog) (Silurana tropicalis): acat1 (Q5BKN8)
- Yarrowia lipolytica (strain CLIB 122 / E 150) (Yeast) (Candida lipolytica): PAT1 (Q6L8K7)
